Organism: Coffea arabica (Arabian coffee)

Member: Limonene synthase, chloroplastic, gene TPS1, UniProt A0A6P6W6H5, EC 4.2.3.-, 4.2.3.47, 4.2.3.15, 4.2.3.113
  (2E,6E)-farnesyl diphosphate => (E)-beta-farnesene + diphosphate [RHEA:27425] PMID:23398891
  (2E)-geranyl diphosphate => limonene + diphosphate [RHEA:68640] PMID:23398891
  (2E)-geranyl diphosphate => beta-pinene + diphosphate [RHEA:25666] PMID:23398891
  (2E)-geranyl diphosphate => sabinene + diphosphate [RHEA:68636] PMID:23398891
  (2E)-geranyl diphosphate => beta-myrcene + diphosphate [RHEA:16965] PMID:23398891
  (2E)-geranyl diphosphate => alpha-pinene + diphosphate [RHEA:25662] PMID:23398891
  (2E)-geranyl diphosphate => terpinolene + diphosphate [RHEA:25500] PMID:23398891
  Cofactors: Mg(2+), Mn(2+)
  Location: Plastid, chloroplast
  Function: Monoterpene synthase (mono-TPS) involved in the biosynthesis of monoterpenes natural products, constituent of coffee beverage aroma (PubMed:23398891). Catalyzes the conversion of (2E)-geranyl diphosphate (GPP) into limonene, beta-pinene, sabinene and beta-myrcene, and, as minor products, alpha-pinene and alpha-terpinolene (PubMed:23398891). Can also, with a low efficiency, use farnesyl pyrophosphate (FPP) as substrate to produce beta-farnesene (PubMed:23398891). Not able to use geranylgeranyl pyrophosphate (GGPP) as substrate (PubMed:23398891).
  Evidence for the pathway: experimental (PMID:23398891)
Member: Linalool synthase TPS2, chloroplastic, gene TPS2, UniProt R4YXW8, EC 4.2.3.-, 4.2.3.15, 4.2.3.106
  (2E)-geranyl diphosphate => beta-myrcene + diphosphate [RHEA:16965] PMID:23398891
  (2E)-geranyl diphosphate + H2O => linalool + diphosphate [RHEA:68708] PMID:23398891
  (2E)-geranyl diphosphate => (Z)-beta-ocimene + diphosphate [RHEA:68824] PMID:23398891
  (2E)-geranyl diphosphate => (E)-beta-ocimene + diphosphate [RHEA:32691] PMID:23398891
  Cofactors: Mg(2+), Mn(2+)
  Location: Plastid, chloroplast
  Function: Monoterpene synthase (mono-TPS) involved in the biosynthesis of monoterpenes natural products, constituent of coffee beverage aroma (PubMed:23398891). Catalyzes the conversion of (2E)-geranyl diphosphate (GPP) into linalool and beta-myrcene, and, as minor products, cis-ocimene and trans-ocimene (PubMed:23398891). Not able to use geranylgeranyl pyrophosphate (GGPP) and farnesyl pyrophosphate (FPP) as substrates (PubMed:23398891).
  Evidence for the pathway: experimental (PMID:23398891)
Member: Linalool synthase TPS3, chloroplastic, gene TPS3, UniProt R4YZC3, EC 4.2.3.-, 4.2.3.15, 4.2.3.106
  (2E)-geranyl diphosphate => beta-myrcene + diphosphate [RHEA:16965] PMID:23398891
  (2E)-geranyl diphosphate + H2O => linalool + diphosphate [RHEA:68708] PMID:23398891
  (2E)-geranyl diphosphate => (Z)-beta-ocimene + diphosphate [RHEA:68824] PMID:23398891
  (2E)-geranyl diphosphate => (E)-beta-ocimene + diphosphate [RHEA:32691] PMID:23398891
  Cofactors: Mg(2+), Mn(2+)
  Location: Plastid, chloroplast
  Evidence for the pathway: experimental (PMID:23398891)
Member: Putative monoterpene synthase 8, gene TPS8, UniProt R4YVJ8
  Cofactors: Mg(2+), Mn(2+)
  Location: Plastid, chloroplast
  Function: Monoterpene synthase (mono-TPS) involved in the biosynthesis of monoterpenes natural products, constituent of coffee beverage aroma.
  Evidence for the pathway: by similarity

Pathway: terpenoid biosynthesis (secondary metabolite biosynthesis) in Coffea arabica (Arabian coffee).
